Relations of Homo sapiens ADAM17 in Comparative Toxicogenomics Database, through Pathway Commons
Pathway Commons computed the links between genes from records about chemicals. Many just mean that two genes share a chemical or a treatment in the cited papers.

ADAM17 changes the state of AREG [PMID 20726858]; CSF2 [PMID 22581348]; PROCR [PMID 23774263]; TNF [PMID 8521496, 8679576, 9034190, 9435233, 15556967, 22479555 and 1 more].
ADAM17 controls expression of MUC5AC [PMID 15531749]; TNFSF11 [PMID 14753746].
ADAM17 has its expression controlled by ATF2 [PMID 23791922]; FOS [PMID 23791922]; INS [PMID 28628672]; JUN [PMID 23791922]; MIR122 [PMID 23791922]; RHBDF1; SFTPC; TNF.
ADAM17 is affected by 17beta-estradiol [PMID 18692832]; 3-isobutyl-1-methyl-7H-xanthine [PMID 28628672]; 4-phenylbutyric acid [PMID 27638906]; Arsenic [PMID 11134558]; Copper [PMID 20971185]; FR900359 [PMID 37730182]; Glucose [PMID 31655124]; Glyphosate [PMID 31295307]; Lactic Acid [PMID 30851411]; Methylthiouracil [PMID 26298005]; N(6),N(6)-dimethyladenosine [PMID 36558177]; N(alpha)-methyl-L-tryptophan [PMID 31054353]; N-benzyloxycarbonyl-L-leucyl-L-leucyl-L-leucinal [PMID 27638906]; N-methyl-4-phenylpyridinium; Resveratrol [PMID 23557933]; Rosmarinic Acid [PMID 23774263]; SB-202190 [PMID 23791922]; U0126 [PMID 12710931, 23791922]; Vanadium [PMID 19000753]; Vitamin E [PMID 19244175]; acrolein [PMID 32699268]; all-trans-retinoic acid [PMID 19476501, 33167477]; alpha-pinene [PMID 32699268]; anthra[1,9-cd]pyrazol-6(2H)-one [PMID 23791922]; aristolochic acid A [PMID 33212167].
ADAM17 is affected by atrazine [PMID 22378314]; benzo[a]pyrene [PMID 30157460]; benzo[a]pyrene diol epoxide I [PMID 20018196]; bisphenol A [PMID 20678512, 29161229, 30903817, 32387340]; bisphenol F [PMID 28628672]; cobalt dichloride [PMID 19376846]; copper(II) sulfate [PMID 19549813, 20599845]; cordycepin [PMID 36558177]; curcumin [PMID 17666914]; cycloheximide [PMID 36558177]; cyclosporin A [PMID 20106945, 25562108, 27989131]; dexamethasone [PMID 28628672]; dicrotophos [PMID 28302478]; enzalutamide [PMID 30940724]; ethyl methanesulfonate [PMID 23649840]; hydroquinone [PMID 23791922]; indometacin [PMID 28628672]; melittin [PMID 22613720]; methyl methanesulfonate [PMID 23649840]; ozone [PMID 32699268]; paracetamol [PMID 26690555]; paraquat [PMID 29495171]; phenobarbital [PMID 19159669]; phorbol 13-acetate 12-myristate [PMID 23774263, 24632454, 26298005]; progesterone [PMID 18692832].
ADAM17 is affected by protein kinase inhibitor [PMID 28003376]; sodium arsenite [PMID 28595984, 34032870]; sulforaphane [PMID 31838189]; thymoquinone [PMID 36558177]; valproic acid [PMID 23179753, 29154799]; volatile organic compound [PMID 32699268]; withaferin A [PMID 24632454]; zoledronic acid [PMID 14753746].